NPC1L1: pathway-derived functional interactions
Reactome functional interaction network. Organism: Homo sapiens.

- NPC1L1 is acted on by [expression control] SREBF1.